Organism: Alkalilimnicola ehrlichii (strain ATCC BAA-1101 / DSM 17681 / MLHE-1)

Member: 2-dehydro-3-deoxyphosphooctonate aldolase, gene kdsA (Mlg_1840), UniProt Q0A7K3, EC 2.5.1.55
  D-arabinose 5-phosphate + phosphoenolpyruvate + H2O = 3-deoxy-alpha-D-manno-2-octulosonate-8-phosphate + phosphate [RHEA:14053]
  Location: Cytoplasm
  Evidence for the pathway: by sequence model
Member: 3-deoxy-manno-octulosonate cytidylyltransferase, gene kdsB (Mlg_1433), UniProt Q0A8Q5, EC 2.7.7.38
  3-deoxy-alpha-D-manno-oct-2-ulosonate + CTP = CMP-3-deoxy-beta-D-manno-octulosonate + diphosphate [RHEA:23448]
  Location: Cytoplasm
  Evidence for the pathway: by sequence model

Pathway: lipopolysaccharide biosynthesis (bacterial outer membrane biogenesis) in Alkalilimnicola ehrlichii (strain ATCC BAA-1101 / DSM 17681 / MLHE-1).
